3-dehydroquinate synthase (gene AROB, UniProt Q83GD7, HMDBP12918); also called DHQS

Organism: Tropheryma whipplei str. Twist
EC: 4.2.3.4
Specific function: Catalyzes the conversion of 3-deoxy-D-arabino-heptulosonate 7-phosphate (DAHP) to dehydroquinate (DHQ).
Domains: DHQ_synthase (PF01761)

Associated metabolites:
D-Erythrose

Pathways:
Biosynthesis of amino acids (map01230); Biosynthesis of secondary metabolites (map01110); chorismate biosynthesis; Phenylalanine, tyrosine and tryptophan biosynthesis (map00400)

Gene Ontology:
Biological process: cellular amino acid biosynthetic process; aromatic amino acid family biosynthetic process; chorismate biosynthetic process
Cellular component: cytoplasm
Molecular function: nucleotide binding; metal ion binding; 3-dehydroquinate synthase activity

References:
PMID 12902375